ModelSEED biochemistry: compounds

Mercapturonate (cpd12761): formula C5H7NO3RS, charge -1, mass 162.0; synonyms R-S-Mercapturonate; reaction: Acetyl-CoA + R-S-Alanine <=> CoA + H+ + Mercapturonate (rxn06824)
Glycogen amylose chain (cpd12763): synonyms Glycogen amylose chain(n); Glycogen amylose chain(n+3); KEGG C05734
Glycogen amylopectin chain(n) (cpd12764): KEGG C05735
Glycogen amylose chain(n)-1,6-amylose chain(4) (cpd12766): KEGG C05742
Glycogen amylose chain-1,6-alpha-D-glucose (cpd12767): KEGG C05743
Oxyhemoglobin (cpd12770): KEGG C05781; reaction: O2 + Hemoglobin <=> Oxyhemoglobin (rxn06454)
Myoglobin (cpd12771): KEGG C05782; reaction: Myoglobin <=> Heme + Globin (rxn06828)
Cytochrome a (cpd12772): KEGG C05783; reaction: Heme <=> Cytochrome a (rxn05809)
Catalase (cpd12773): KEGG C05784; reaction: Heme <=> Catalase (rxn05810)
Peroxidase (cpd12774): KEGG C05785; reaction: Heme <=> Peroxidase (rxn05811)
Urobilinogens (cpd12775): KEGG C05788
Urobilins (cpd12776): KEGG C05792
Galactan (cpd12777): formula C12H20O11R2, charge 0, mass 342.0; KEGG C05796, G00442
Bacterio-chlorophylls (cpd12778): synonyms Bacteriochlorophylls; KEGG C05799; reaction: Chlorophyllide + Phytyl diphosphate <=> PPi + Bacterio-chlorophylls (rxn06789)
(Phosphoglyceryl)3-N-acetyl-beta-D-mannosaminyl-1,4-N-acetyl-D- glucosaminyldiphosphoundecaprenol (cpd12784): KEGG C05846
(Phosphoglyceryl)n-(Phosphoglyceryl)3-N-acetyl-beta-D-mannosaminyl- 1,4-N-acetyl-D-glucosaminyldiphosphoundecaprenol (cpd12786): formula C89H152N2O47P8, charge -8, mass 2248.0; KEGG C05857
(Phosphoglycerylglycosyl)n-(Phosphoglyceryl)3-N-acetyl-beta-D- mannosaminyl-1,4-N-acetyl-D-glucosaminyldiphosphoundecaprenol (cpd12787): formula C107H182N2O62P8, charge -8, mass 2734.0; KEGG C05858
Man-alpha1->3Man-beta1->4GlcNAc-beta1->4GlcNAc-PP-Dol (cpd12790): formula C53H90N2O27P2, charge -2, mass 1248.0; synonyms alpha-1,3-D-Mannosyl-beta-1,4-D- mannosylchitobiosyldiphosphodolichol; alpha-1,3-D-Mannosyl-beta-1,4-D-mannosylchitobiosyldiphosphodolichol; alpha-D-Mannosyl-beta-D-mannosyl- diacetylchitobiosyldiphosphodolichol; alpha-D-Mannosyl-beta-D-mannosyl-diacetylchitobiosyldiphosphodolichol; KEGG C05861; reaction: GDP-mannose + Man-beta1->4GlcNAc-beta1->4GlcNAc-PP-Dol <=> GDP + H+ + Man-alpha1->3Man-beta1->4GlcNAc-beta1->4GlcNAc-PP-Dol (rxn06834)
(alpha-D-Mannosyl)4-beta-D-mannosyl-diacetylchitobiosyldiphosphodolichol (cpd12791): formula C71H120N2O42P2, charge -2, mass 1598.0; synonyms (alpha-D-Mannosyl)4-beta-D-mannosyl- diacetylchitobiosyldiphosphodolichol; KEGG C05864; BiGG m4macchitppdol; reaction: GDP-mannose + (alpha-D-mannosyl)3-beta-D-mannosyl-diacetylchitodiphosphodolichol <=> GDP + (alpha-D-Mannosyl)4-beta-D-mannosyl-diacetylchitobiosyldiphosphodolichol (rxn09508)
(alpha-D-Mannosyl)8-beta-D-mannosyl- diacetylchitobiosyldiphosphodolichol (cpd12792): formula C95H160N2O62P2, charge -2, mass 2382.0; synonyms (alpha-D-Mannosyl)8-beta-D-mannosyl-diacetylchitobiosyldiphosphodolichol; KEGG C05868; reaction: Dolichyl phosphate D-mannose + (alpha-D-Mannosyl)8-beta-D-mannosyl- diacetylchitobiosyldiphosphodolichol <=> Dolichyl phosphate + (alpha-D-Mannosyl)9-beta-D-mannosyl- diacetylchitobiosyldiphosphodolichol (rxn06835)
(alpha-D-Mannosyl)9-beta-D-mannosyl- diacetylchitobiosyldiphosphodolichol (cpd12793): synonyms (alpha-D-Mannosyl)9-beta-D-mannosyl-diacetylchitobiosyldiphosphodolichol; KEGG C05869; reaction: Dolichyl phosphate D-mannose + (alpha-D-Mannosyl)8-beta-D-mannosyl- diacetylchitobiosyldiphosphodolichol <=> Dolichyl phosphate + (alpha-D-Mannosyl)9-beta-D-mannosyl- diacetylchitobiosyldiphosphodolichol (rxn06835)
Protein N-(N-acetyl-D-glucosaminyl-(alpha-D-mannosyl)3-beta-D-mannosyl- diacetylchitobiosyl)-L-asparagine (cpd12794): KEGG C05883
Crosslinked peptideglycan (cpd12795): KEGG C05896; reaction: D-Alanine + Crosslinked peptideglycan <=> Murein (rxn06302)
10-Formyl-THF-polyglutamate (cpd12796): formula C30H33N9O13, charge -4, mass 727.0; SMILES Nc1nc2c(c(=O)[nH]1)N[C@@H](CN(C=O)c1ccc(C(=O)N[C@@H](CCC(=O)N[C@@H](CCC(=O)N[C@@H](CCC(=O)[O-])C(=O)[O-])C(=O)[O-])C(=O)[O-])cc1)CN2; InChIKey UEASZQUTJQWRPJ-BVBHFADKSA-J; synonyms 10-Formyltetrahydrofolylpolyglutamate; 10-formyl-H4PteGlu3; 10-formyl-THF tri-L-glutamate; 10-formyl-tetrahydrofolate tri-L-glutamate; N10-formyl-H4PteGlu3; N10-formyl-H4F tri-L-glutamate; N10-formyl-THF tri-L-glutamate; N10-formyl-tetrahydrofolate tri-L-glutamate; KEGG C05929; MetaCyc CPD-17116; reaction: ATP + L-Glutamate + 10-Formyl-THF-L-glutamate <=> ADP + Phosphate + H+ + 10-Formyl-THF-polyglutamate (rxn06882)
Glyceroglycolipid (cpd12798): KEGG C05970
Aminoacyl-phosphatidylglycerol (cpd12799): formula C10H15NO11PR3, charge 0, mass 358.0; SMILES *C(=O)OC[C@H](COP(=O)([O-])OC[C@@H](O)COC(=O)[C@H](*)[NH3+])OC(*)=O; synonyms a 3-aminoacyl-phosphatidylglycerol; KEGG C05976; MetaCyc AMINOACYL-PHOSPHATIDYLGLYCEROL; reaction: Phosphatidylglycerol + Aminoacyl-tRNA <=> tRNA + Aminoacyl-phosphatidylglycerol (rxn06763)
(R)-3-Methyl-2-oxobutanoate (cpd12804): reaction: beta-Ketoisocaproate <=> Acetate + (R)-3-Methyl-2-oxobutanoate (rxn06845)
(S)-3-Hydroxy-3-methyl-2-oxopentanoate (cpd12805): KEGG C06005
Cytochrome c3 (cpd12806): KEGG C06012; reaction: H2S2O3 + Cytochrome c3 <=> Sulfite + H2S + Ferrocytochrome c3 (rxn06846)
EF-Ts (cpd12807): synonyms Elongation factor Ts; KEGG C06014
D-Glucosaminide (cpd12811): formula C18H38N3O13, charge 3, mass 501.0; synonyms Chitosan oligosaccharide; KEGG C06023; reaction: H2O <=> D-Glucosaminide (rxn06260)
acyl1->6Galbeta1->3acyl2Gro (cpd12814): formula C12H15O11R3, charge 0, mass 338.0; SMILES *C(=O)OC[C@H](CO[C@@H]1O[C@H](COC(*)=O)[C@H](O)[C@H](O)[C@H]1O)OC(*)=O; synonyms 1,2-Diacyl-3-O-(acyl(1->6)-O-beta-D-galactosyl)-sn-glycerol; Acyl1-monogalactosyl-diacylglycerol; Acylmono-beta-D-galactosyldiacylglycerol; acyl1->6Gal-beta1->3acyl2Gro; KEGG C06038; reaction: 2 MGDG <=> Galbeta1->3acyl1Gro + acyl1->6Galbeta1->3acyl2Gro (rxn06704)
Glycerophosphoglycoglycerolipid (cpd12816): formula C20H32O20PR2, charge -1, mass 625.0; SMILES *C(=O)OCC(CO[C@H]1O[C@H](CO[C@@H]2O[C@H](COP(=O)([O-])OC[C@@H](O)CO)[C@@H](O)[C@H](O)[C@H]2O)[C@@H](O)[C@H](O)[C@H]1O)OC(*)=O; synonyms (sn-Gro-1-P)->6Glc-beta1->6Glc-alpha1->3acyl2Gro; (sn-Gro-1-P)->6Glcbeta1->6Glcalpha1->3acyl2Gro; KEGG C06041; reaction: Phosphatidylglycerol + Diglucosyl-diacylglycerol <=> 1,2-Diacyl-sn-glycerol + Glycerophosphoglycoglycerolipid (rxn06850)
Lipoteichoic acid (cpd12817): formula C92H176O140P25R2, charge -25, mass 4297.0; SMILES *C(=O)OCC(CO[C@H]1O[C@H](CO)[C@@H](O)[C@H](O)[C@H]1O[C@H]1O[C@H](COP(=O)([O-])OC[C@@H](O)COP(=O)([O-])OC[C@H](O)COP(=O)([O-])OC[C@H](O)COP(=O)([O-])OC[C@H](O)COP(=O)([O-])OC[C@H](O)COP(=O)([O-])OC[C@H](O)COP(=O)([O-])OC[C@H](O)COP(=O)([O-])OC[C@H](O)COP(=O)([O-])OC[C@H](O)COP(=O)([O-])OC[C@H](O)COP(=O)([O-])OC[C@H](O)COP(=O)([O-])OC[C@H](O)COP(=O)([O-])OC[C@H](O)COP(=O)([O-])OC[C@H](O)COP(=O)([O-])OC[C@H](O)COP(=O)([O-])OC[C@H](O)COP(=O)([O-])OC[C@H](O)COP(=O)([O-])OC[C@H](O)COP(=O)([O-])OC[C@H](O)COP(=O)([O-])OC[C@H](O)COP(=O)([O-])OC[C@H](O)COP(=O)([O-])OC[C@H](O)COP(=O)([O-])OC[C@H](O)COP(=O)([O-])OC[C@@H](O)COP(=O)([O-])OC[C@@H](O)CO)[C@@H](O)[C@H](O)[C@H]1O)OC(*)=O; synonyms (sn-Gro-1-P)25->6Glc-alpha1->2Glc-alpha1->3acyl2Gro; KEGG C06042
D-Alanyl-lipoteichoic acid (cpd12818): formula C167H301N25O165P25R2, charge -25, mass 6072.0; synonyms (D-Ala1->2Gro-1-P)25->6Glc-alpha1->2Glc-alpha1->3acyl2Gro; KEGG C06043
4,5-Dihydro-5,5-dimethyl-4-(3-oxobutyl)furan-2(3H)-onehexanoate (cpd12820): reaction: H2O + 1,6,6-Trimethyl-2,7-dioxabicyclo[3.2.2]nonan-3-one <=> 4,5-Dihydro-5,5-dimethyl-4-(3-oxobutyl)furan-2(3H)-onehexanoate (rxn06732)
Indole alkaloid (cpd12821): KEGG C06073; reaction: Strictosidine <=> Indole alkaloid (rxn06622)
Pinene (cpd12822): formula C10H16, charge 0, mass 0.0; SMILES CC1=CC[C@@H]2CC1C2(C)C; InChIKey GRWFGVWFFZKLTI-VEDVMXKPSA-N; KEGG C06077; MetaCyc PINENE; reaction: Geranyldiphosphate => PPi + Pinene (rxn06074)
Polyprenol (cpd12823): formula C15H26O, charge 0, mass 222.0; KEGG C06081; reaction: Farnesyldiphosphate <=> Polyprenol (rxn06150)
Hopanoid (cpd12824): KEGG C06084; reaction: Supraene <=> Hopanoid (rxn06267)
Triterpenoid (cpd12825): KEGG C06085; reaction: Squalene 2,3-oxide <=> Triterpenoid (rxn06340)
Cytochrome P-450 oxidized form (cpd12826): KEGG C06109; reaction: NADPH + Cytochrome P-450 oxidized form <=> NADP + Cytochrome P-450 reduced form (rxn06853)
Cytochrome P-450 reduced form (cpd12827): KEGG C06110; reaction: NADPH + Cytochrome P-450 oxidized form <=> NADP + Cytochrome P-450 reduced form (rxn06853)
Digalactosylceramidesulfate (cpd12831): formula C31H55NO16RS, charge -1, mass 730.0; SMILES *C(=O)N[C@@H](CO[C@@H]1O[C@H](CO)[C@H](O[C@H]2O[C@H](CO)[C@H](O)[C@H](OS(=O)(=O)[O-])[C@H]2O)[C@H](O)[C@H]1O)[C@H](O)/C=C/CCCCCCCCCCCCC; synonyms Digalactosylceramide-sulfate; a digalactosylceramide sulfate; KEGG C06127; MetaCyc Digalactosylceramide-sulfate; BiGG digalsgalside_hs; reaction: 3-phosphoadenylylsulfate + Digalactosylceramide <=> Adenosine 3-5-bisphosphate + H+ + Digalactosylceramidesulfate (rxn06854)
D-Inositol (cpd12838): synonyms (+)-Inositol; KEGG C06150
D-myo-Inositol 5-phosphate (cpd12839): 
(N-Acetyl-D-glucosaminyl-N-acetylmuramoyl-pentapeptidyl)(n+1)- diphosphoundecaprenol (cpd12841): formula C175H273N24O70P2, charge -11, mass 3891.0
(N-Acetyl-D-glucosaminyl-N-acetylmuramoyl-pentapeptidyl)(n)- diphosphoundecaprenol (cpd12842): formula C135H212N16O49P2, charge -8, mass 2902.0
Apo-[carboxylase] (cpd12847): formula C7H14N3O2R2, charge 1, mass 173.0; SMILES *NC(=O)[C@H](CCCC[NH3+])NC(*)=O; KEGG C06249; reaction: Biotinyl-5-AMP + Apo-[carboxylase] <=> AMP + 2 H+ + Holo-[carboxylase] (rxn06864)
Ferrocytochrome b (cpd12851): KEGG C06259; reaction: Nitrate + 2 Ferrocytochrome b <=> H2O + Nitrite + 2 Ferricytochrome b (rxn05895)
Ferricytochrome b (cpd12852): KEGG C06260; BiGG ficytb; reaction: Nitrate + 2 Ferrocytochrome b <=> H2O + Nitrite + 2 Ferricytochrome b (rxn05895)
P (cpd12853): synonyms Phosphorus; KEGG C06262
Si (cpd12854): synonyms Silicon; KEGG C06263
Al (cpd12855): synonyms Aluminium; KEGG C06264
B (cpd12857): synonyms Boron; KEGG C06266
V (cpd12858): formula V, charge 5, mass 0.0; SMILES [V+5]; InChIKey DIMMBYOINZRKMD-UHFFFAOYSA-N; synonyms V5+; Vanadium; vanadium; vanadium (5+); vanadium 5+; vanadium ion (V5+); vanadium(5+); vanadium, ion (V5+); KEGG C06267; MetaCyc V+5
Cr (cpd12859): formula Cr, charge 0, mass 0.0; SMILES [Cr]; InChIKey VYZAMTAEIAYCRO-UHFFFAOYSA-N; synonyms Chromium; KEGG C06268
As (cpd12860): formula H3As, charge 0, mass 0.0; SMILES [AsH3]; InChIKey RBFQJDQYXXHULB-UHFFFAOYSA-N; synonyms Arsenic; AsH3; arsane; arsenic trihydride; arsenous hydride; trihydridoarsenic; KEGG C06269; MetaCyc CPD-24327
Glcalpha1->2Glcalpha1->3acyl2Gro (cpd12865): formula C17H26O15R2, charge 0, mass 472.0; SMILES *C(=O)OC[C@H](CO[C@H]1O[C@H](CO)[C@@H](O)[C@H](O)[C@H]1O[C@H]1O[C@H](CO)[C@@H](O)[C@H](O)[C@H]1O)OC(*)=O; synonyms 1,2-Diacyl-3-O-(alpha-D-glucopyranosyl(1->2)-O-alpha-D- glucopyranosyl)sn-glycerol; 1,2-Diacyl-3-O-[alpha-D-glucopyranosyl-(1->2)-O-alpha-D-glucopyranosyl]-sn-glycerol; 1,2-diacyl-3-O-[alpha-D-glucopyranosyl-(1-> 2)-alpha-D-glucopyranosyl]-sn-glycerol; 1,2-diacyl-3-O-[alpha-D-glucosyl-(1-> 2)-alpha-D-glucosyl]-sn-glycerol; Glc-alpha1->2Glc-alpha1->3acyl2Gro; KEGG C06365; ChEBI 76166; reaction: UDP-glucose + 1,2-Diacyl-3-O-(alpha-D-glucopyranosyl)-sn-glycerol <=> UDP + H+ + Glcalpha1->2Glcalpha1->3acyl2Gro (rxn06869)
4-alpha-D-(1,4-alpha-D-Glucanosyl)n trehalose (cpd12869): formula C18H32O16, charge 0, mass 504.0; synonyms 1-alpha-D-{(1,4)-alpha-D-Glucosyl}(n-1)-alpha-D-glucopyranoside; KEGG C06400; reaction: Amylose <=> 4-alpha-D-(1,4-alpha-D-Glucanosyl)n trehalose (rxn06051)